Pentose and glucuronate interconversion in Psychromonas ingrahamii (strain DSM 17664 / CCUG 51855 / 37)

Class: Carbohydrate metabolism

Member: Mannonate dehydratase, gene uxuA (Ping_0136), UniProt A1SR92, EC 4.2.1.8
  D-mannonate = 2-dehydro-3-deoxy-D-gluconate + H2O [RHEA:20097]
  Cofactors: Fe(2+), Mn(2+)
  Function: Catalyzes the dehydration of D-mannonate.
  Evidence for the pathway: by sequence model
